Albuca Bracteate Polysaccharides Synergistically Enhance the Anti-Tumor Efficacy of 5-Fluorouracil Against Colorectal Cancer by Modulating Beta-Catenin Signaling and Intestinal Flora
Albuca Bracteate Polysaccharides Synergistically Enhance the Anti-Tumor Efficacy of 5-Fluorouracil Against Colorectal Cancer by Modulating β-Catenin Signaling and Intestinal Flora. Xinyu Yuan, et al. Front Pharmacol. 2021;12:736627. PMC8450769, F10

Schematic diagram depicting the mechanism of action underlying the effect of ABP as a regulator of CRC progression. ABP suppresses CRC cell proliferation, migration, and invasion by influencing the Wnt/β-catenin signaling pathway. ABP treatment further increases the sensitivity of CRC cells to 5-FU and thereby decreases the incidence of 5-FU-related adverse effects. ABP, Albuca Bracteate polysaccharides; CRC, colorectal cancer.

Automatic matches of the figure's words to Homo sapiens gene names (unchecked): CTNNB1, CCND1, PCNA
Automatic matches of the figure's words to Mus musculus gene names (unchecked): Ctnnb1, Ccnd1, Myc, Pcna
